Organism: Escherichia coli K-12 MG1655
General function: translation
Specific function: One of the primary rRNA binding proteins, it binds very close to the 3' end of the 23S rRNA.

Gene Ontology:
Function: cytosolic large ribosomal subunit; poly(A) RNA binding; rRNA binding; structural constituent of ribosome; translation

Protein: 50S ribosomal protein L9 (rplI, b4203, UniProt P0A7R1)